An enzyme

[Reaction]
* palmitoyl-CoA + a sphingoid base = an N-(palmitoyl)-sphingoid base + CoA

[Reactions in KEGG]
* Acyl-CoA + Sphinganine <=> CoA + Dihydroceramide (R06517)
* Acyl-CoA + Sphingosine <=> CoA + N-Acylsphingosine (R01496)

[Substrates]
* palmitoyl-CoA; sphingoid base

[Products]
* N-(palmitoyl)-sphingoid base; CoA

[Pathways]
* Sphingolipid metabolism (map00600)
* Metabolic pathways (map01100)

Name of this enzyme: sphingoid base N-palmitoyltransferase
EC 2.3.1.291
Class: Transferases > Acyltransferases > Transferring groups other than aminoacyl groups
Systematic name: palmitoyl-CoA:sphingoid base N-palmitoyltransferase
Also called: mammalian ceramide synthase 5; CERS5 (gene name); LASS5 (gene name)

[Comment]
* Mammals have six ceramide synthases that exhibit relatively strict specificity regarding the chain-length of their acyl-CoA substrates. Ceramide synthase 5 (CERS5) is specific for palmitoyl-CoA as the acyl donor. It can use multiple sphingoid bases including sphinganine, sphingosine, and phytosphingosine.

[Orthologs]
* ceramide synthase (LOH2, K28195): Arabidopsis LOH2
* sphingoid base N-palmitoyltransferase (CERS5_6, LASS5_6, K23727): human CERS6, CERS5

[History]
* EC 2.3.1.291 created 2019, modified 2019

[References]
* Lahiri S and Futerman AH. LASS5 is a bona fide dihydroceramide synthase that selectively utilizes palmitoyl-CoA as acyl donor. J Biol Chem 280:33735-8 (2005) PMID:16100120
* Xu Z et al. LASS5 is the predominant ceramide synthase isoform involved in de novo sphingolipid synthesis in lung epithelia. J Lipid Res 46:1229-38 (2005) PMID:15772421
* Mizutani Y et al. Mammalian Lass6 and its related family members regulate synthesis of specific ceramides. Biochem J 390:263-71 (2005) PMID:15823095
